Mycobacterial-Arabinogalactans (cpd27541) in ModelSEED biochemistry

formula C5H9O5R, charge 0; SMILES *O[C@@H]1O[C@H](CO)[C@@H](O)[C@@H]1O

Synonyms: a microbial arabinogalactan; a mycobacterial arabinogalactan

MetaCyc Mycobacterial-Arabinogalactans

Consumed in:
- Mycobacterial-Arabinogalactans + CPD1G-1344 <=> TRHL + MAPc (rxn26572, EC 2.3.1.-)
- trehalose-cis-methoxy-mono-mycolate + Mycobacterial-Arabinogalactans <=> TRHL + arabinogalactan-cis-methoxy-mycolate (rxn26573, EC 2.3.1.-)
- trehalose-trans-methoxy-mono-mycolate + Mycobacterial-Arabinogalactans <=> TRHL + arabinogalactan-trans-methoxy-mycolate (rxn26574, EC 2.3.1.-)
- trehalose-cis-keto-mono-mycolate + Mycobacterial-Arabinogalactans <=> TRHL + arabinogalactan-cis-keto-mycolate (rxn26575, EC 2.3.1.-)
- trehalose-trans-keto-mono-mycolate + Mycobacterial-Arabinogalactans <=> TRHL + arabinogalactan-trans-keto-mycolate (rxn26576, EC 2.3.1.-)